KCNS1: pathway-derived functional interactions
Reactome functional interaction network. Organism: Homo sapiens.

- KCNS1 is functionally linked, without direction, to [same complex] KCNAB1, KCNAB2, KCNAB3.